Melanocyte-stimulating hormone receptor
Homo sapiens, CORUM

Melanocortin receptors 1 (MC1) and MC3 form homo- and heterodimers, when expressed in Cos-7 cells. Treatment with agonist, partial agonist or antagonists did not modify the BRET(2) signal for any of the receptor pairs studied, suggesting that the dimerization is not regulated by ligand binding. Rather our results indicate that melanocortin receptors exist as constitutively pre-formed dimers (PMID: 15582585).

Synonyms: MC1R homodimer
Functions: G protein-coupled receptor activity; G protein-coupled receptor signaling pathway
Drugs: Afamelanotide is a synthetic alpha melanocyte stimulating hormone presenting a higher activity than natural hormones. Its main properties are related to the enhanced production of eumelanin by agonistically binding to the melanocortin-1 receptor (PMID: 38784937).
Cell line: COS-7 cells
Purification: bioluminescence resonance energy transfer
Reference: PMID 15582585

Subunits (1):
- MC1R (melanocortin 1 receptor): Melanocyte-stimulating hormone receptor; 2 copies
